Pathway: NAD(+) biosynthesis
Organism: Mycobacterium sp. (strain MCS)

Class: Cofactor biosynthesis

Sub-pathway: deamido-NAD(+) from nicotinate D-ribonucleotide
Step 1 of 1: Probable nicotinate-nucleotide adenylyltransferase, gene nadD (Mmcs_3530), UniProt Q1B647, EC 2.7.7.18
  nicotinate beta-D-ribonucleotide + ATP + H(+) = deamido-NAD(+) + diphosphate [RHEA:22860]
  Function: Catalyzes the reversible adenylation of nicotinate mononucleotide (NaMN) to nicotinic acid adenine dinucleotide (NaAD).
  Evidence for the pathway: by sequence model

Sub-pathway: quinolinate from iminoaspartate
Step 1 of 1: Quinolinate synthase, gene nadA (Mmcs_3068), UniProt Q1B7F9, EC 2.5.1.72
  iminosuccinate + dihydroxyacetone phosphate => quinolinate + phosphate + 2 H2O + H(+) [RHEA:25888]
  Cofactors: [4Fe-4S] cluster
  Location: Cytoplasm
  Evidence for the pathway: by sequence model
